Kinetic measurements of one enzymatic reaction
Clostridium perfringens: exo-alpha-sialidase (EC 3.2.1.18), nanH (P10481). Source: The release of N-acetyl- and N-glycolloyl-neuraminic acid from soluble complex carbohydrates and erythrocytes by bacterial, viral and mammalian sialidases (PMID 7325957).
  - forward direction; pH 5.1, 37 °C; Vmax 2.817e-05 mol s^-1 g^-1, Km(N-Glycoloyl-neuraminyl-alpha-(2,6)-N-acetylgalactosamine) 0.0026 M
Influenza A virus: exo-alpha-sialidase (EC 3.2.1.18). Source: The release of N-acetyl- and N-glycolloyl-neuraminic acid from soluble complex carbohydrates and erythrocytes by bacterial, viral and mammalian sialidases (PMID 7325957).
  - forward direction; pH 5.5, 37 °C; Km(N-Glycoloyl-neuraminyl-alpha-(2,6)-N-acetylgalactosamine) 0.0055 M, Vmax 3.5e-06 mol s^-1 g^-1
Influenza A virus: exo-alpha-sialidase (EC 3.2.1.18), NA (Q64968). Source: The release of N-acetyl- and N-glycolloyl-neuraminic acid from soluble complex carbohydrates and erythrocytes by bacterial, viral and mammalian sialidases (PMID 7325957).
  - forward direction; pH 5.5, 37 °C; Vmax 3.5e-06 mol s^-1 g^-1, Km(N-Glycoloyl-neuraminyl-alpha-(2,6)-N-acetylgalactosamine) 0.00333 M
Newcastle disease virus: exo-alpha-sialidase (EC 3.2.1.18). Source: The release of N-acetyl- and N-glycolloyl-neuraminic acid from soluble complex carbohydrates and erythrocytes by bacterial, viral and mammalian sialidases (PMID 7325957).
  - forward direction; pH 5.5, 37 °C; Vmax 1.533e-05 mol s^-1 g^-1, Km(N-Glycoloyl-neuraminyl-alpha-(2,6)-N-acetylgalactosamine) 0.002 M
Paenarthrobacter ureafaciens: exo-alpha-sialidase (EC 3.2.1.18), sia-AU (Q5W7Q2). Source: The release of N-acetyl- and N-glycolloyl-neuraminic acid from soluble complex carbohydrates and erythrocytes by bacterial, viral and mammalian sialidases (PMID 7325957).
  - forward direction; pH 4.8, 37 °C; Vmax 0.00132 mol s^-1 g^-1, Km(N-Glycoloyl-neuraminyl-alpha-(2,6)-N-acetylgalactosamine) 0.00285 M
Vibrio cholerae: exo-alpha-sialidase (EC 3.2.1.18). Source: The release of N-acetyl- and N-glycolloyl-neuraminic acid from soluble complex carbohydrates and erythrocytes by bacterial, viral and mammalian sialidases (PMID 7325957).
  - forward direction; pH 5.5, 37 °C; Vmax 6.667e-05 mol s^-1 g^-1, Km(N-Glycoloyl-neuraminyl-alpha-(2,6)-N-acetylgalactosamine) 0.004 M

Reaction: H2O + N-Glycoloyl-neuraminyl-alpha-(2,6)-N-acetylgalactosamine <-> N-Acetylgalactosamine + N-Glycoloyl-neuraminate (SABIO-RK)
MetaNetX Reaction: MNXR172082